MNXR157008: Exchange of 1-Oleoylglycerophosphoethanolamine (Delta 9)

Reaction: 1-Oleoylglycerophosphoethanolamine (Delta 9) [side 1] = 1-Oleoylglycerophosphoethanolamine (Delta 9) [side 2]
Mass and charge balanced. Transport between compartments.

The same reaction in each source database:
- BiGG EX_peole_hs_e (Exchange of 1-Oleoylglycerophosphoethanolamine (Delta 9)): 1-Oleoylglycerophosphoethanolamine (Delta 9) [model boundary] = 1-Oleoylglycerophosphoethanolamine (Delta 9) [extracellular]
- BiGG PEOLE_HSt1e (Transport of 1-Oleoylglycerophosphoethanolamine (Delta 9), Vescicular): 1-Oleoylglycerophosphoethanolamine (Delta 9) [cytosol] = 1-Oleoylglycerophosphoethanolamine (Delta 9) [extracellular]
